YAP signaling pathway
A Network Pharmacology-Based Approach to Investigate the Novel TCM Formula against Huntington's Disease and Validated by Support Vector Machine Model. Wenjie Dai, et al. Evid Based Complement Alternat Med. 2018;2018:6020197. PMC6311282, F2

The pathway of YAP signal from KEGG pathway database.
